# Metabolism and Physiological Effects of Phenyl glucuronide (SMP0123227, PW124577)

Organism: Homo sapiens
Category: Metabolite Pathway / Metabolic

## Summary
Phenyl glucuronide is a phenolic compound that is formed through gut microbial metabolism from dietary tyrosine and a glucuronidation reaction in liver hepatic cells. After being transported into gut microbes, tyrosine undergoes a reaction with the enzyme tyrosine phenol-lyase to form phenol. Phenol that is produced from the gut microbes then enters systemic circulation. Ultimately phenol undergoes a reaction in a liver hepatocyte through a glucuronosyltransferase enzyme to form Phenyl glucuronide. When this compound returns back into systemic circulation it is shown to be a major uremic toxin through high levels of retention. Phenyl glucuronide is shown to

## Proteins
Multidrug resistance-associated protein 4 (ABCC4, O15439); UDP-glucuronosyltransferase 1-6 (UGT1A6, P19224)

## Genes in the diagram
CDR20291_0805

## Compounds and other labels in the diagram
Ammonia; L-Tyrosine; Phenol; Phenol glucuronide; Protein; Pyruvate; Uridine 5'-diphosphate; Uridine diphosphate glucuronic acid; Water

## References
PMID 25531673